Organism: Homo sapiens

Ligands in cell-cell communication lists:
- NRG1 (Pro-neuregulin-1, membrane-bound isoform): listed by ICELLNET v2; Growth factor: Neuregulin; PMID 10214951
- NRG2 (Pro-neuregulin-2, membrane-bound isoform): listed by ICELLNET v2; Growth factor: Neuregulin; PMID 10214951
- NRG3 (Pro-neuregulin-3, membrane-bound isoform): listed by ICELLNET v2; Growth factor: Neuregulin; PMID 10214951

Receptor: ERBB4+ERBB2